Phospholipases
Organism: Homo sapiens
Source: HGNC, mainclass

Members (42):
PLA1A, PLA2G10, PLA2G12A, PLA2G12B, PLA2G15, PLA2G1B, PLA2G2A, PLA2G2C, PLA2G2D, PLA2G2E, PLA2G2F, PLA2G3, PLA2G4A, PLA2G4B, PLA2G4C, PLA2G4D, PLA2G4E, PLA2G4F, PLA2G5, PLA2G6, PLA2G7, PLAAT3, PLB1, PLCB1, PLCB2, PLCB3, PLCB4, PLCD1, PLCD3, PLCD4, PLCE1, PLCG1, PLCG2, PLCH1, PLCH2, PLCZ1, PLD1, PLD2, PLD3, PLD4, PLD5, PLD6